# Innate immune
Organism: Homo sapiens
Source: ICELLNET, family

Members (42):
- ANXA2, BGN, C1QA, C3, C3AR1, C4A, C5AR1, CD33, CD93, CR1, CR2, CSPG4, CXCR4, DCN, DEFB4A, FCER2, FCGR2B, FCGR3B, FGA, FGB, FGG, IGHG1, IGLC1, ITGAM, ITGAX, ITGB2, NRP1, PRG4, RNASE2, RNASET2, RPS19, S100A8, S100A9, SFTPA1, SFTPA2, TLR2, TLR4, TLR5, TLR6, TLR8, VCAN, ZG16B